Reaction: 3,5-Dihydroxy-4'-O-methoxystilbene (MNXM166101) + O2 (MNXM735438) + NADPH (MNXM738702) = Trihydroxy-4'-O-methoxystilbene (MNXM169299) + NADP(+) (MNXM5) + H2O (WATER)
Not balanced or not checked.
Compounds:
- 3,5-Dihydroxy-4'-O-methoxystilbene (MNXM166101; sabiorkM:22716)
- O2 (MNXM735438; chebi:15379), O2, charge 0, SMILES O=O
- NADPH (MNXM738702; chebi:57783), C21H26N7O17P3, charge -4, SMILES NC(=O)C1=CN([C@@H]2O[C@H](COP(=O)([O-])OP(=O)([O-])OC[C@H]3O[C@@H](N4C=NC5=C4N=CN=C5N)[C@H](OP(=O)([O-])[O-])[C@@H]3O)[C@@H](O)[C@H]2O)C=CC1
- Trihydroxy-4'-O-methoxystilbene (MNXM169299; sabiorkM:22739)
- NADP(+) (MNXM5; chebi:58349), C21H25N7O17P3, charge -3, SMILES NC(=O)C1=CC=C[N+]([C@@H]2O[C@H](COP(=O)([O-])OP(=O)([O-])OC[C@H]3O[C@@H](N4C=NC5=C4N=CN=C5N)[C@H](OP(=O)([O-])[O-])[C@@H]3O)[C@@H](O)[C@H]2O)=C1
- H2O (WATER; mnx:WATER), H2O, charge 0, SMILES [H]O[H]

The same reaction in each source database:
- SABIO-RK: H+ + NADPH + O2 + 3,5-Dihydroxy-4'-O-methoxystilbene = H2O + NADP+ + Trihydroxy-4'-O-methoxystilbene

Names: taurochenodeoxycholate 6alpha-hydroxylase
EC numbers: 1.14.14.57 (taurochenodeoxycholate 6alpha-hydroxylase)
Source identifiers: SABIO-RK 7348
MetaNetX MNXR133391
